Reaction: S-Adenosylmethioninamine + Mitsubishine <-> 5'-Deoxy-5'-(methylthio)adenosine + N4-Aminopropylthermine (SABIO-RK)

Thermus thermophilus: thermospermine synthase (EC 2.5.1.79), speE (Q5SK28). Source: Crystal structures and enzymatic properties of a triamine/agmatine aminopropyltransferase from Thermus thermophilus (PMID 21458463).
  - S-Adenosylmethioninamine + Mitsubishine => N4-Aminopropylthermine + 5'-Deoxy-5'-(methylthio)adenosine; recombinant; pH 9, 37 °C; concentration(unknown compound) 0.00025 mg/ml, kcat 0.29 s^-1, concentration(S-Adenosylmethioninamine) 3.8e-05 M, concentration(Mitsubishine) 1e-05 to 6e-05 M, kcat/Km(Mitsubishine) 7600 M^-1 s^-1, Km(Mitsubishine) 3.831e-05 M